Text mining of the figure suggests these Homo sapiens genes: LRP6, LRP5, CTNNB1, TH, GSKIP, APC, CDH1, CCND1, GSK3B
Text mining of the figure suggests these Mus musculus genes: Lrp6, Lrp5, Ctnnb1, Th, Gskip, Apc, Cdh1, Ccnd1, Gsk3b

Caption: The regulatory process of Wnt/β-catenin signaling pathway on EMT
Paper: Effects of plant-based medicinal food on postoperative recurrence and lung metastasis of gastric cancer regulated by Wnt/β-catenin-EMT signaling pathway and VEGF-C/D-VEGFR-3 cascade in a mouse model. Lin Tian, et al. BMC Complement Med Ther. 2022;22:233. PMC9438347, F14
Pathway figure: Plant-based medicinal food on postoperative recurrence and lung metastasis of gastric cancer regulated by Wnt/Beta-catenin-EMT signaling pathway and VEGF-C/D-VEGFR-3 cascade in a mouse model
